SynGO synapse annotation of Hip1
GO-CAM causal activity model. Organism: Rattus norvegicus.
Rationale: HIP1 immunolabeling demonstrated a preferential distribution for the postsynaptic compartment and is found three-fold more in the postsynapse compared to the pre synapse. There is currently no way to express this in GO. 11/12/2017 Pim: - Fig.3: "HIP1 immunoreactivity is found in the postsynaptic profiles more often than in the presynaptic profiles" - Fig.5: "HIP1 immunolabeling, like epsin1, was frequently found to be close to, or even physically associated with, the plasma membrane (Fig. 5)"...."HIP1 immunolabeling is concentrated at the plasma membrane of the postsynaptic profiles but is distributed evenly in the presynaptic profiles.". Experimental description: "This study focused on the CA1 stratum radiatum of the hippocampus. Sections from all three rats were used for analysis."
Gene products: Hip1

Annotated activities:
1. activity of Hip1 [electron microscopy, immunodetection assay: PMID 16320245]
   occurs in: postsynaptic membrane (part of glutamatergic synapse (part of hippocampal formation)) [PMID 16320245]